One subsystem of Smallbone2013 - Yeast metabolic model with linlog rate law (BioModels BIOMD0000000471), a genome-scale metabolic model of Saccharomyces cerevisiae S288C: 1 reaction.
The model assigns no subsystems; reactions are grouped by the KEGG pathway of their KEGG reaction, so a group may be only a fragment of its pathway.

reaction | equation | compartment | EC | gene rule | PMID
hydroxymethylglutaryl CoA synthase | acetoacetyl-CoA + acetyl-CoA <=> 3-hydroxy-3-methylglutaryl-CoA + CoA | cell | - | - | -

Subsystem: Butanoate metabolism